Action of PARP Inhibitors
Therapeutic Advances in Metastatic Prostate Cancer: A Journey from Standard of Care to New Emerging Treatment. Rossella Cicchetti, et al. Int J Mol Sci. 2025 Dec;26(23). PMC12692093, F1

Mechanism of Action of PARP Inhibitors. DNA damage and PARPs. The most frequent form of DNA damage is the single-strand break (SSB) (1), which is primarily repaired through the PARP-dependent base excision repair (BER) pathway (2). Members of the PARP (Poly ADP-Ribose Polymerase) enzyme family catalyze the transfer of ADP-ribose units to target proteins. Some PARP isoforms act as sensors that detect SSBs and initiate an immediate repair response. Upon recognizing a SSB, a PARP enzyme binds to the damaged DNA site (3) and undergoes a conformational shift that enables β-NAD⁺, its required cofactor, to access the active site (4). PARP then cleaves β-NAD⁺ and transfers ADP-ribose units to target proteins, generating a poly(ADP-ribose) (PAR) chain (5). This modification promotes the recruitment of DNA repair factors via their PAR-binding domains (6), allowing the repair machinery to efficiently resolve the lesion (7). The repair process concludes with PAR degradation by Poly(ADP-ribose) Glycohydrolase (PARG) and release of PARP and associated enzymes. PARP inhibitors. PARP inhibitors (PARPi) (8) block PARP catalytic activity, preventing PARylation, and trap PARP molecules on damaged DNA (9). When SSBs cannot be repaired, they are converted into double-strand breaks (DSBs) during DNA replication, leading to additional DNA damage under PARP inhibition (10). DSBs can be repaired through homologous recombination (HR), so HR-proficient cells are able to survive by correcting these lesions (11). In contrast, HR-deficient cells—such as those harboring BRCA1 or BRCA2 mutations—cannot repair DSBs and undergo cell death (12). Because many tumors carry defects in DNA repair pathways, PARP inhibitors exploit the principle of synthetic lethality, where two individually non-lethal defects become lethal when combined

Automatic matches of the figure's words to Homo sapiens gene names (unchecked): PARP1, COL11A2, PARP2, PARP3, PARP4, PARP6, PARP8, PARP9, PARP10, PARP11, PARP12, PARP14, PARP15, PARP16, TNKS, TNKS2, TIPARP, NAA10, SSB, GSTZ1, MAN2C1
